 (BioModels MODEL2408040003): genome-scale metabolic model of an unnamed organism

The model has 1159 reactions, 1135 metabolites and 604 genes. Metabolites by compartment: cytosol 531, mitochondria 255, glycosome 114, external 93, E.R. 79, nucleus 50, acidocalcisome 8, flagellum 5.

Subsystems (reactions, genes):
- *Transport, Mitochondrial: 129, 1
- *Transport, Extracellular: 86, 47
- *Exchange: 85, 0
- *Transport, Peroxisomal: 73, 0
- *Purine Metabolism: 69, 39
- *Fatty Acid Biosynthesis: 49, 5
- *Glycerophospholipid metabolism: 48, 36
- *Steroid Biosynthesis: 38, 23
- *Transport, Endoplasmic Reticular: 37, 0
- *Fatty Acid Degradation: 35, 19
- *Transport, Nuclear: 32, 0
- *Pyrimidine Metabolism: 26, 22
- *Glycolysis/Gluconeogenesis: 25, 35
- *Methionine Metabolism: 23, 19
- *Fatty Acid Elongation: 22, 21
- *Arginine and Proline Metabolism: 21, 8
- *Valine, leucine, and isoleucine degradation: 20, 13
- *Glutamate Metabolism: 17, 11
- *Citrate Cycle (TCA): 16, 26
- *Pentose Phosphate Pathway: 16, 10
- *Galactose metabolism: 15, 14
- *Oxidative phosphorylation: 14, 61
- *Sphingolipid Metabolism: 14, 13
- *Glycine, serine and threonine metabolism: 12, 10
- *Inositol Phosphate metabolism: 12, 19
- *Glyoxylase pathway: 11, 7
- *One carbon pool by folate: 11, 9
- *Tryptophan Metabolism: 11, 9
- *Polyamine metabolism: 10, 10
- *Caprolactam Degradation: 9, 12
- *Aminosugars metabolism: 8, 8
- *Limonene and Pinene Degradation: 8, 10
- *Propanoate Metabolism: 8, 9
- *Alanine and Aspartate Metabolism: 7, 8
- *Cysteine Metabolism: 7, 5
- *Folate biosynthesis: 7, 7
- *Fructose and mannose metabolism: 7, 9
- *Nicotinate and Nicotinamide Metabolism: 7, 15
- *Tyrosine Metabolism: 7, 9
- *Urea Cycle: 7, 9
- *Benzoate Degradation: 6, 7
- *Pantothenate and CoA biosynthesis: 6, 5
- *Pteridine metabolism: 6, 5
- *Stilbene, Coumarine, and Lignin Metabolism: 6, 3
- *Glycerolipid Metabolism: 5, 4
- *Other: 5, 0
- *Porphyrin and Chlorophyll Metabolism: 5, 5
- *Butanoate metabolism: 4, 5
- *Dolichol metabolism: 4, 3
- *Lipoic acid metabolism: 4, 2
- *Pentose and Glucuronate Interconversions: 4, 3
- *Pyruvate metabolism: 4, 4
- *Ubiquinone Biosynthesis: 4, 3
- *10-Formyl-THF metabolism: 3, 2
- *Histidine Metabolism: 3, 4
- *Phenylalanine Metabolism: 3, 5
- *Selenocysteine biosynthesis: 3, 2
- *Valine, leucine, and isoleucine biosynthesis: 3, 3
- *Vitamin B6 Metabolism: 3, 1
- *Alkaloid Biosynthesis II: 2, 2
- *Gamma-Hexachlorocyclohexane Degradation: 2, 2
- *Glutathione Metabolism: 2, 2
- *Lysine degradation: 2, 3
- *Phenylalanine, Tyrosine, Tryptophan biosynthesis: 2, 3
- *Terpenoid biosynthesis: 2, 1
- *Ascorbate and aldarate metabolism: 1, 1
- *Biotin Metabolism: 1, 1
- *Ether Lipid Metabolism: 1, 2
- *Lysine Biosynthesis: 1, 2
- *Nitrogen metabolism: 1, 1
- *Streptomycin Biosynthesis: 1, 1
- *Demand: 1, 0

Biomass reaction L donovani  Biomass  updated: 32.26 ATP + 32.26 H2O + 0.4281 L_Alanine + 0.0628 AMP + 0.0932 L_Asparagine + 0.1728 L_Aspartate + 1e-06 Coenzyme_A + 0.1458 L_Glutamine + 0.2134 L_Glutamate + 0.2059 L_Proline + 0.2557 L_Arginine + 1e-06 Nicotinamide adenine dinucleotide + 0.0672 L_Cysteine + 0.3193 L_Serine + 1e-06 Dolichyl phosphate + 0.2297 Glycine + 0.1006 CMP + 0.0013 1 2 Diacylglycerol + 0.0256 Triglyceride + 0.062 Phosphatidylcholine + 0.0268 phosphatidylethanolamine + 0.0015 monoacylglycerol + 0.0092 phosphatidyl 1D myo inositol + 0.2134 L_Threonine + 0.096 L_Histidine + 0.1184 L_Lysine + 0.0804 L_Methionine + 0.0034 Mannan + 1e-06 R_Pantothenate + 0.1049 L_Phenylalanine + 0.0853 L_Tyrosine + 0.0333 Putrescine + 0.0067 Spermidine + 0.1023 GMP + 0.0099 dAMP + 0.0147 dGMP + 0.0147 dCMP + 0.0099 dTMP + 0.0593 UMP + 0.0565 Ergosterol + 0.0123 Zymosterol + 0.0384 L_Tryptophan + 0.106 L_Isoleucine + 0.3271 L_Leucine + 0.255 L_Valine + 0.0021 Cardiolipin + 1e-06 Pyridoxal 5 phosphate => 32.26 ADP + 32.26 Phosphate + 32.26 H